9-methoxy-2-methylellipticinium acetate
Homo sapiens, Comparative Toxicogenomics Database, MeSH C494380

Interactions in context:
- 9-methoxy-2-methylellipticinium acetate inhibits the reaction [Arsenic Trioxide results in increased expression of CCND1 protein] (PMID 20862710)
- 9-methoxy-2-methylellipticinium acetate inhibits the reaction [Arsenic Trioxide results in increased expression of CDC6 protein] (PMID 20862710)
